Ligand: Adenosylcobalamin
Organism: Homo sapiens

Receptors in cell-cell communication lists:
1. AMN (Protein amnionless): listed by MEBOCOST; metabolite transporter
2. CUBN (Cubilin): listed by MEBOCOST; metabolite transporter